Metabolic pathway for the synthesis of cell wall peptidoglycan
A Mutation of RNA Polymerase β′ Subunit (RpoC) Converts Heterogeneously Vancomycin-Intermediate Staphylococcus aureus (hVISA) into “Slow VISA”. Miki Matsuo, et al. Antimicrob Agents Chemother. 2015 Jul;59(7):4215-4225. PMC4468653, F3

Metabolic pathway for the synthesis of cell wall peptidoglycan. GlmM converts GlcN-6P to GlcN-1P as part of the UDP-GlcNAc synthetic pathway and produces the cardinal precursor metabolite for cell wall peptidoglycan. MurZ is the first enzyme in the biosynthetic pathway for production of peptidoglycan monomer units from UDP-GlcNAc.
